Relations of Homo sapiens N-acetyl-D-glucosaminyldiphosphodolichol in Recon X, through Pathway Commons
Pathway Commons derived these pairs by rule from the database's reactions. Any PMIDs belong to those reactions, and may not test the pair.

N-acetyl-D-glucosaminyldiphosphodolichol is produced from UDP-N-acetyl-alpha-D-glucosamine(2-) [PMID 9451016, 12872255, 22742743]; dolichyl phosphate(2-) [PMID 9451016, 12872255, 22742743].
N-acetyl-D-glucosaminyldiphosphodolichol is used to produce N,N'-diacetylchitobiosyldiphosphodolichol; UDP(3-) [PMID 16100110].
N-acetyl-D-glucosaminyldiphosphodolichol reacts with UDP-N-acetyl-alpha-D-glucosamine(2-) [PMID 16100110, 23404334].